MetaCyc pathway: 4-deoxy-L-threo-hex-4-enopyranuronate degradation

6 reactions in ModelSEED biochemistry, ordered through shared intermediates.

1. rxn01123 | ATP:2-dehydro-3-deoxy-D-gluconate 6-phosphotransferase | ATP + 2-keto-3-deoxygluconate <=> ADP + H+ + 2-Keto-3-deoxy-6-phosphogluconate | EC 2.7.1.178, 2.7.1.45; dG'0 -3.6 +/- 1.5 kcal/mol (dGPredictor)
2. rxn03884 | 2-dehydro-3-deoxy-D-gluconate-6-phosphate D-glyceraldehyde-3-phosphate-lyase | 2-Keto-3-deoxy-6-phosphogluconate <=> Pyruvate + Glyceraldehyde3-phosphate | EC 4.1.2.-, 4.1.2.14; dG'0 3.9 +/- 0.1 kcal/mol (openTECR)
3. rxn01124 | 2-Dehydro-3-deoxy-D-gluconate:NAD+ 5-oxidoreductase | NAD + 2-keto-3-deoxygluconate <=> NADH + H+ + 2,5-Diketo-3-deoxy-D-gluconate | EC 1.1.1.125, 1.1.1.127
4. rxn42006 | unnamed reaction | 5-keto-4-deoxyuronate <=> 2,5-Diketo-3-deoxy-D-gluconate | EC 5.3.1.17; dG'0 -0.5 +/- 0.1 kcal/mol (eQuilibrator)
5. rxn11039 | 4-deoxy-L-threo-5-hexulose uronate isomerase | 5-keto-4-deoxyuronate <=> 2,5-diketo-3-deoxygluconate | EC 5.3.1.17
6. rxn23226 | RXN-12877.c | 5-keto-4-deoxyuronate => 5-Dehydro-4-deoxy-D-glucuronate | dG'0 -8.0 +/- 0.7 kcal/mol (eQuilibrator)

Classes: Sugar Derivative Degradation; Secondary Metabolite Degradation; Degradation/Utilization/Assimilation

Contained in: superpathway of microbial D-galacturonate and D-glucuronate degradation